# GPR17
Class: G protein-coupled receptor
Family: Mas1, BB3/Brs3, GPR17
Genes: human GPR17; mouse Gpr17; rat Gpr17

Ligands:
Endogenous: ATP (agonist; pEC50 7.4; human; PMID 21773766)
Endogenous: LTC4 (agonist; pEC50 7.8-9.5; human; PMID 16990797)
Endogenous: LTC4 (agonist; pEC50 9.1; mouse; PMID 18974869)
Endogenous: LTD4 (agonist; pEC50 9.2; mouse; PMID 18974869)
Endogenous: LTD4 (agonist; pEC50 8.1-8.4; human; PMID 16990797)
Endogenous: LTE4 (agonist; pEC50 9.5; mouse; PMID 18974869)
Endogenous: UDP (agonist; pEC50 6.0-8.8; human; PMID 20148890, 16990797)
Endogenous: UDP-galactose (agonist; pEC50 7.2; mouse; PMID 18974869)
Endogenous: UDP-galactose (agonist; pEC50 6.0-8.9; human; PMID 20148890, 16990797)
Endogenous: UDP-glucose (agonist; pEC50 7.1-7.3; mouse; PMID 18974869)
Endogenous: UDP-glucose (agonist; pEC50 5.9-9.5; human; PMID 20148890, 16990797)
Approved drug: cangrelor (antagonist; pIC50 8.9; mouse; PMID 18974869)
Approved drug: montelukast (antagonist; pIC50 7.2; mouse; PMID 18974869)
ASN02563583 (agonist; pEC50 10.0; human; PMID 21744154)
ASN04421891 (agonist; pEC50 8.4; human; PMID 21744154)
ASN04450772 (agonist; pEC50 8.9; human; PMID 21744154)
ASN04885796 (agonist; pEC50 10.0; human; PMID 21744154)
ASN06917370 (agonist; pEC50 9.6; human; PMID 21744154)
MDL 29,951 (agonist, full agonist; pEC50 6.5; human; PMID 30048589)
PSB-18422 (agonist; pEC50 7.6; human; PMID 30048589)
8-methylamino inosinic acid (antagonist; pKd 6.8; human)
8-methylamino inosinic acid (antagonist; pIC50 6.3; human)
I-116 (antagonist; pIC50 8.4; human; PMID 36214386)
PSB-24040 (antagonist; pKi 7.1; human; PMID 39484825)